cER-endocytic site proteins have roles in reticulophagy
Organism: Saccharomyces cerevisiae S288C
Type: Gene Ontology causal activity model
Gene products: END3, MYO3, MYO5, OSH2, OSH3, PAN1, SCS2, SCS22

Activities:
1. activity of END3 [genetic interaction: PMID 35101986]
   is causally upstream of or within step 2 (reticulophagy) [genetic interaction: PMID 35101986]
2. reticulophagy
   part of: cellular response to starvation [PMID 35101986]
3. activity of PAN1 [genetic interaction: PMID 35101986]
   is causally upstream of or within step 4 (reticulophagy) [genetic interaction: PMID 35101986]
4. reticulophagy
   part of: cellular response to starvation [PMID 35101986]
5. activity of SCS2 [genetic interaction: PMID 35101986]
   is causally upstream of or within step 6 (reticulophagy) [genetic interaction: PMID 35101986]
6. reticulophagy
   part of: cellular response to starvation [PMID 35101986]
7. activity of SCS22 [genetic interaction: PMID 35101986]
   is causally upstream of or within step 8 (reticulophagy) [genetic interaction: PMID 35101986]
8. reticulophagy
   part of: cellular response to starvation [PMID 35101986]
9. activity of OSH2 [genetic interaction: PMID 35101986]
   is causally upstream of or within step 10 (reticulophagy) [genetic interaction: PMID 35101986]
10. reticulophagy
   part of: cellular response to starvation [PMID 35101986]
11. activity of OSH3 [genetic interaction: PMID 35101986]
   is causally upstream of or within step 12 (reticulophagy) [genetic interaction: PMID 35101986]
12. reticulophagy
   part of: cellular response to starvation [PMID 35101986]
13. activity of MYO5 [genetic interaction, mutant phenotype: PMID 35101986]
   is causally upstream of or within step 14 (reticulophagy) [genetic interaction, mutant phenotype: PMID 35101986]
14. reticulophagy
   part of: cellular response to starvation [PMID 35101986]
15. activity of MYO3 [genetic interaction: PMID 35101986]
   is causally upstream of or within step 16 (reticulophagy) [genetic interaction: PMID 35101986]
16. reticulophagy
   part of: cellular response to starvation [PMID 35101986]